MNXR187601: reaction in the MetaNetX namespace

Reaction: 2 Hydrogen oxide (MNXM1108316) + adenine (MNXM168) = isoguanine (MNXM732019) + H2O (WATER)
Mass and charge balanced.

The same reaction in each source database:
- ModelSEED rxn47724: Adenine + 2 Hydrogen oxide = H2O + 2-oxoadenine
